phytosterol biosynthesis (plants)

Organism: Arabidopsis thaliana
Source: AraCyc PMN 17

Identifier: PWY-2541
Pathway class: Sterol Biosynthesis; Triterpenoid Biosynthesis
Linked pathways: (2E,6E)-farnesyl pyrophosphate -> trans, trans-farnesyl pyrophosphate biosynthesis; campesterol -> brassinolide biosynthesis II -> brassinolide biosynthesis I
References: PMID 15377227, 9927639, 15078327, 10356290, 12215500, 11319028, 12100483, 11278759, 8602526, 7791536, 1913877

Summary:
Supporting evidence for this pathway in Arabidopsis thaliana col: This pathway is on the list of Ubiquitous Plant Pathways (UPP) that was generated for the COMET project, which includes pathways that are thought to be present in all or most land plants. All UPP pathways are automatically imported into databases regardless of Pathologic predictions. Summary from MetaCyc: General Background Sterols are isoprenoid-derived molecules that have essential functions in eukaryotes. In vertebrates cholesterol is by far the major sterol, whereas a mixture of various sterols is present in higher plants, including sitosterol (usually predominant), stigmasterol, campesterol, isofucosterol, brassicasterol and cholesterol. Sterols are present in three forms: free sterols (the major form with a free 3β-hydroxyl), steryl esters, and steryl glucosides. Free sterols are integral components of the membrane lipid bilayer and thus interact with some molecular species of phosphoglycero(sphingo) lipids. The extent of this interaction plays a functional role in the regulation of membrane fluidity and permeability. Sterols have also been shown to play important roles in embryonic development of vertebrates and the formation of membrane microdomains (rafts), which may constitute signaling centers for multiple pathways [PMID 11278759]. Finally, sterols are precursors of compounds with a high physiological activity such as brassinosteroids, an important class of plant hormones involved in growth and development [PMID 8602526], ecdysteroids in invertebrates [PMID 7791536] and plants, and antheridiol and oogoniols, sexual pheromones of aquatic fungi belonging to the saprolegniale class [PMID 1913877]. In plants: The plant sterol biosynthesis pathway is essentially linear until reaching 24-methylene lophenol, with a bifurcation downstream of this compound that results in two main pathways leading to 24-methyl- and 24-ethyl-sterols. The simplicity of this pathway is essentially due to i) the relatively high substrate specificity of most enzymes from the postsqualene segment of the biosynthetic chain and ii) to the channeling of substrates/products through microdomains of the endoplasmic reticulum [PMID 15377227]. A number of minor sterols have been detected suggesting that in addition to the main sterol biosynthesis pathway depicted here a number of side pathways exist. Those compounds remain largely undetected until sterol biosynthesis inhibitors are used or genes encoding various enzymes of the biosynthesis pathways are mutated. Our knowledge of the sterol biosynthesis pathway in plants results largely from the study of Arabidopsis thaliana mutants and through detecting the accumulated intermediates and/or functional complementation of the mutant phenotypes with wild type genes. Key Notes on the Enzymes: i) Of the many enzymes involved in the sterol biosynthesis pathway, very few have been purified to homogeneity. Nonetheless many genes encoding those proteins have been cloned in Arabidopsis and have been expressed in heterologous systems where the substrate specificity of the corresponding enzymes has been assessed (see individual comments on particular enzymes). ii) One of the major rate-limiting steps of this pathway is the C-24 methylation of cycloartenol catalyzed by EC 2.1.1.41 (SMT1). iii) EC 1.14.14.154 (OBT14DM; CYP51) from Zea mays (corn) has been described as a major potential herbicide target.

Reactions in order:
1. S-adenosyl-L-methionine + cycloartenol => H+ + S-adenosyl-L-homocysteine + 24-methylenecycloartanol (EC 2.1.1.41; RXN-4021)
   enzyme: sterol methyltransferase, encoded by SMT1 (AT5G13710); evidence: PMID 11111078, 12226510, 10852933. Note: Sterol methyltransferases (SMTs) synthesized by plants catalyze the C-24 methylation of cycloartenol as well as a second methylation step (24-methylene lophenol to 24-ethylidene lophenol) [PMID 12226510]. In Arabidopsis, the 16 SMT isoforms are divided in two families: SMT1 and SMT2. The former is responsible for the first C-24-methylation step whereas the latter is involved in the second methylation. The carbon of the alkyl group at C-24 is added by way of an S-adenosylmethionine (SAM)-dependent transmethylation. Importantly, the C-24 methylation of cycloartenol catalyzed by SMT1 has been proposed as the major rate-limiting step in sterol biosynthesis. Three key catalytic signature motifs have been described for this family of enzymes: Region I, a wall of the sterol binding site, Region II, the AdoMet binding site, and Region III, a presumptive wall of the sterol binding site [PMID 14622971].
2. 24-methylenecycloartanol + a ferrocytochrome b5 + dioxygen + H+ => 4α-carboxy-4β,14α-dimethyl-9β,19-cyclo-5α-ergost-24(24^1)-en-3β-ol + a ferricytochrome b5 + H2O (EC 1.14.18.10; RXN-19720)
   enzyme: Methylsterol monooxygenase 1-2, encoded by AT4G22756; evidence: PMID 14653780. Note: Several lines of evidence suggest that this enzyme is involved in the first of two demethylation steps that occur during plant sterol biosynthesis [PMID 14653780]. It should be capable of performing the reaction: a 4,4-dimethyl-9β,19-cyclopropylsterol + 3NADPH + 3H+ + 3O2 -> a 4α-carboxy, 4β-methyl-9β,19-cyclopropylsterol) + 3NADP+ + 3H2O. Enzymes of this class carry out three successive monooxygenation steps on the methyl group causing it to undergo the following series of changes: CH3->CH2OH->CHO->COOH. The final product of these reactions can then be acted on by a 3β-hydroxysteroid-dehydrogenase/C4-decarboxylase and a 3-keto-reductase to produce the final monomethylated product [PMID 14653780]. But, to date, no direct assays of this enzyme's activities have been performed.
   enzyme: plant 4,4-dimethylsterol C-4alpha-methyl-monooxygenase, encoded by AT4G22755
   enzyme: 4α-methyl-δ7-sterol-4α-methyl oxidase, encoded by AT2G29390; evidence: PMID 14653780. Note: Several lines of evidence suggest that this enzyme is involved in the second of two demethylation steps that occur during plant sterol biosynthesis [PMID 14653780]. It should be capable of performing the reaction: 4α-methyl-δ7-sterol + 3 NADPH + 3H+ + 3 O2 -> a 4α-carboxy, δ-7-sterol + 3 NADP+ + 3 H2O. Enzymes of this class carry out three successive monooxygenation steps on the methyl group causing it to undergo the following series of changes: CH3->CH2OH->CHO->COOH. The final product of these reactions can then be acted on by a 3β-hydroxysteroid-dehydrogenase/C4-decarboxylase and a 3-keto-reductase to produce the final demethylated product [PMID 14653780]. To date, no direct assays of this enzyme's activities have been performed.
   enzyme: 4,4-dimethyl-9β,19-cyclopropylsterol-4α-methyl oxidase, encoded by AT4G12110; evidence: PMID 14653780. Note: Several lines of evidence suggest that this enzyme is involved in the first of two demethylation steps that occur during plant sterol biosynthesis [PMID 14653780]. It should be capable of performing the reaction: a 4,4-dimethyl-9β,19-cyclopropylsterol + 3NADPH + 3H+ + 3O2 -> a 4α-carboxy, 4β-methyl-9β,19-cyclopropylsterol) + 3NADP+ + 3H2O. Enzymes of this class carry out three successive monooxygenation steps on the methyl group causing it to undergo the following series of changes: CH3->CH2OH->CHO->COOH. The final product of these reactions can then be acted on by a 3β-hydroxysteroid-dehydrogenase/C4-decarboxylase and a 3-keto-reductase to produce the final monomethylated product [PMID 14653780]. But, to date, no direct assays of this enzyme's activities have been performed.
   enzyme: 4-α-methyl-δ7-sterol-4α-methyl oxidase, encoded by AT1G07420; evidence: PMID 11707264, 14653780. Note: Several lines of evidence suggest that this enzyme is involved in the second of two demethylation steps that occur during plant sterol biosynthesis [PMID 14653780]. It should be capable of performing the reaction: 4α-methyl-δ7-sterol + 3 NADPH + 3H+ + 3 O2 -> a 4α-carboxy, δ-7-sterol + 3 NADP+ + 3 H2O. Enzymes of this class carry out three successive monooxygenation steps on the methyl group causing it to undergo the following series of changes: CH3->CH2OH->CHO->COOH. The final product of these reactions can then be acted on by a 3β-hydroxysteroid-dehydrogenase/C4-decarboxylase and a 3-keto-reductase to produce the final demethylated product [PMID 14653780]. To date, no direct assays of this enzyme's activities have been performed.
3. 4α-carboxy-4β,14α-dimethyl-9β,19-cyclo-5α-ergost-24(24^1)-en-3β-ol + NAD+ => cycloeucalenone + NADH + CO2 (EC 1.1.1.418; RXN-11928)
   enzyme: 3β-hydroxysteroid dehydrogenase/C4-decarboxylase, encoded by AT3BETAHSD/D2 (AT2G26260); evidence: PMID 16835224. Note: The bifunctional Arabidopsis protein encoded by gene 3β-HSD/D2 was shown to complement the yeast strain erg26 deficient in Erg26p which requires ergosterol or cholesterol supplementation for viability [PMID 16835224]. Note: the last seven terminal amino acids of the cloned sequence were replaced with the KKID sequence for efficient targeting of the recombinant protein to the Saccharomyces ER. The activity of the enzyme was also assessed by partial purification of the recombinant protein in the form of microsomal preparations. NAD+ was used a cofactor. A variety of substrates were assayed. It was determined that the enzyme could catalyze both the dehydrogenation and decarboxylation of a number of 3β-hydroxy-4-carboxysterols leading to the formation of their corresponding 3-oxo-C4-decarboxylated products. In addition, it was assessed that the 3-α-configuration was dehydrogenated although with a 50-fold lower activity than its 3β epimer [PMID 16835224].
   enzyme: 3β-hydroxysteroid dehydrogenase / C4-decarboxylase, encoded by AT3BETAHSD/D1 (AT1G47290); evidence: PMID 16835224. Note: The bifunctional Arabidopsis protein encoded by gene 3β-HSD/D1 was shown to complement the yeast strain erg26 deficient in Erg26p which requires ergosterol or cholesterol supplementation for viability [PMID 16835224]. Note: the last seven terminal amino acids of the cloned sequence were replaced with the KKID sequence for efficient targeting of the recombinant protein to the Saccharomyces ER. The activity of the enzyme was also assessed by partial purification of the recombinant protein in the form of microsomal preparations. NAD+ was used a cofactor. A variety of substrates were assayed. It was determined that the enzyme could catalyze both the dehydrogenation and decarboxylation of a number of 3β-hydroxy-4-carboxysterols leading to the formation of their corresponding 3-oxo-C4-decarboxylated products. In addition, it was assessed that the 3-α-configuration was dehydrogenated although with a 50-fold lower activity than its 3β epimer [PMID 16835224].
4. cycloeucalenone + NADPH + H+ => cycloeucalenol + NADP+ (EC 1.1.1.270; RXN-11929)
   no enzyme is linked to this step in the database
5. cycloeucalenol => obtusifoliol (EC 5.5.1.9; CYCLOEUCALENOL-CYCLOISOMERASE-RXN)
   enzyme: cycloeucalenol cycloisomerase, encoded by CPI1 (AT5G50375); evidence: PMID 10788449. Note: In plants, sterol biosynthesis occurs via the cyclization of epoxysqualene to the pentacyclic cycloartenol. Plants, therefore, must isomerizes the cyclopropane ring to form Δ8 tetracycles present in the tetracyclic sterols. This two-enzyme route differs from sterol biosynthesis in animals and fungi which only require the one-step cyclization of oxidosqualene to the tetracyclic Δ8-triterpene lanosterol. In plants, the conversion of the pentacyclic cycloeucalenol to the tetracyclic obtusifoliol is achieved by the enzyme cycloeucalenol cycloisomerase. The Arabidopsis CPI1 gene was cloned and used in recombinant yeast where it was shown to have a cycloeucalenol cycloisomerase activity [PMID 10788449].
6. obtusifoliol + 3 dioxygen + 3 reduced [NADPH-hemoprotein reductase] => 4α-methyl-5α-ergosta-8,14,24(28)-trien-3β-ol + formate + 4 H2O + 3 oxidized [NADPH-hemoprotein reductase] + H+ (EC 1.14.14.154; 1.14.13.70-RXN)
   enzyme: obtusifoliol 14α-demethylase, encoded by CYP51G1 (AT1G11680); evidence: PMID 15377227, 11437378. Note: Obtusifoliol 14α-demethylase is a sterol 14α-demethylase, which is classified as CYP51, a member of the cytochrome P450 monooxygenase superfamily. CYP51 is essential for sterol biosynthesis and it is assumed to be the only orthologous P450 family that exists in the fungi, mammal and plant kingdom. Whereas in animals and fungi the 14α-methyl group is the first of the C14 and C4 methyls to be removed, in higher plants the 14α-methyl is removed after the C4 methyl disappears in the main biosynthetic pathway.
7. 4α-methyl-5α-ergosta-8,14,24(28)-trien-3β-ol + NADPH + H+ => 4α-methylfecosterol + NADP+ (EC 1.3.1.70; RXN-4144)
   enzyme: Δ14-sterol reductase, encoded by FK (AT3G52940); evidence: PMID 10859166. Note: The protein encoded by FK was shown by epistatic analysis of various sterol biosynthesis Arabidopsis mutants to be a sterol C-14 reductase involved in the conversion of 4α-methyl-5α-ergosta-8,14,24(28)-trien-3β-ol to 4α-methylfecosterol. Structurally, the Arabidopsis FK protein is highly leucine-rich (16.5%) and almost entirely hydrophobic. Hydropathy plot analysis suggests that FK encodes a membrane protein with eight to nine transmembrane segments and a carboxy-terminal cytosolic tail of about 43 amino acids [PMID 10859166]. Although the enzyme has not been purified, its expression in mutant Δerg24 yeast deficient for sterol C-14 reductase complemented the yeast mutant phenotype [PMID 10859166].
8. 4α-methylfecosterol <=> 24-methylidenelophenol (EC 5.3.3.5; RXN-4161)
   enzyme: Δ8-Δ7-sterol isomerase, encoded by HYD1 (AT1G20050); evidence: PMID 9862498. Note: The C-8,7 sterol isomerase catalyzes the conversion of 4α-methylfecosterol to 24-methylenelophenol in the higher plant sterol biosynthetic pathway by removal of a hydrogen from the 7β position and the subsequent addition of a hydrogen at the 9α position, reducing the existing Δ8(9) double bond and producing the Δ7(8) double bond of the sterol B ring. The HYD1 cDNA encoding a C-8,7 sterol isomerase was isolated from Arabidopsis. When expressed in a Δerg2 yeast strain deficient in C-8,7 sterol isomerase, HYD1 complemented the mutant phenotype [PMID 9862498]. Epistatic studies of sterol biosynthesis mutant in Arabidopsis confirmed that HYD1 substrate is 4α-methylfecosterol [PMID 12034894, 12100483, 15078327].
9. S-adenosyl-L-methionine + 24-methylidenelophenol => H+ + (24Z)-24-ethylidenelophenol + S-adenosyl-L-homocysteine (EC 2.1.1.143; 2.1.1.143-RXN)
   enzyme: 24-methylenesterol C-methyltransferase, encoded by AT4G24805
   enzyme: sterol methyltransferase, encoded by SMT3 (AT1G76090); evidence: PMID 10852933
10. (24Z)-24-ethylidenelophenol + a ferrocytochrome b5 + dioxygen + H+ => (24Z)-4α-carboxy-stigmasta-7,24(24^1)-dien-3β-ol + a ferricytochrome b5 + H2O (EC 1.14.18.11; RXN-19723)
   no enzyme is linked to this step in the database
11. (24Z)-4α-carboxy-stigmasta-7,24(24^1)-dien-3β-ol + NAD+ => avenastenone + NADH + CO2 (EC 1.1.1.418; RXN-11938)
   enzyme: 4α-carboxy-stigmasta-7,24(24^1)-dien-3β-ol dehydrogenase/C4-decarboxylase, encoded by AT3BETAHSD/D2 (AT2G26260); evidence: PMID 16835224. Note: The bifunctional Arabidopsis protein encoded by gene 3β-HSD/D2 was shown to complement the yeast strain erg26 deficient in Erg26p which requires ergosterol or cholesterol supplementation for viability [PMID 16835224]. Note: the last seven terminal amino acids of the cloned sequence were replaced with the KKID sequence for efficient targeting of the recombinant protein to the Saccharomyces ER. The activity of the enzyme was also assessed by partial purification of the recombinant protein in the form of microsomal preparations. NAD+ was used a cofactor. A variety of substrates were assayed. It was determined that the enzyme could catalyze both the dehydrogenation and decarboxylation of a number of 3β-hydroxy-4-carboxysterols leading to the formation of their corresponding 3-oxo-C4-decarboxylated products. In addition, it was assessed that the 3-α-configuration was dehydrogenated although with a 50-fold lower activity than its 3β epimer [PMID 16835224].
   enzyme: 4α-carboxy-stigmasta-7,24(24^1)-dien-3β-ol dehydrogenase/C4-decarboxylase, encoded by AT3BETAHSD/D1 (AT1G47290); evidence: PMID 16835224. Note: The bifunctional Arabidopsis protein encoded by gene 3β-HSD/D1 was shown to complement the yeast strain erg26 deficient in Erg26p which requires ergosterol or cholesterol supplementation for viability [PMID 16835224]. Note: the last seven terminal amino acids of the cloned sequence were replaced with the KKID sequence for efficient targeting of the recombinant protein to the Saccharomyces ER. The activity of the enzyme was also assessed by partial purification of the recombinant protein in the form of microsomal preparations. NAD+ was used a cofactor. A variety of substrates were assayed. It was determined that the enzyme could catalyze both the dehydrogenation and decarboxylation of a number of 3β-hydroxy-4-carboxysterols leading to the formation of their corresponding 3-oxo-C4-decarboxylated products. In addition, it was assessed that the 3-α-configuration was dehydrogenated although with a 50-fold lower activity than its 3β epimer [PMID 16835224].
12. avenastenone + NADPH + H+ => avenasterol + NADP+ (EC 1.1.1.270; RXN-11939)
   no enzyme is linked to this step in the database
13. avenasterol + 2 ferrocytochrome b5 + dioxygen + 2 H+ => 5-dehydroavenasterol + 2 ferricytochrome b5 + 2 H2O (EC 1.14.19.20; RXN-4209)
   no enzyme is linked to this step in the database
14. 5-dehydroavenasterol + NADPH + H+ => isofucosterol + NADP+ (EC 1.3.1.21; RXN-4210)
   enzyme: 5-dehydroavenasterol Δ7 reductase, encoded by DWF5 (AT1G50430); evidence: PMID 10758495, 8631902. Note: Mutant Arabidopsis plants with lesions in the DWF5 gene were shown to be deficient in the Δ7 reduction step converting 5-dehydroepisterol to 24-methylenecholesterol [PMID 10758495]. When expressed into yeast, the DWF5 gene was shown to encode a sterol Δ7 reductase which, whilst being highly specific for the Δ7-bond reduction in a Δ5,7 structure, can tolerate a large variety of sterol side chains [PMID 8631902]. It was emphasized that this enzymes lacks any Δ8-, Δ14-, Δ24(25)-, or Δ24(28)-reductase activities. It was also noted that the yeast strains encoding DWF5 were highly resistant to the antifungal polyene drug nystatin (up to 80 μg/ml compared to 2 μg/ml for the parental strain) [PMID 8631902].
15. isofucosterol + NADPH + H+ => sitosterol + NADP+ (EC 1.3.1; RXN-20132)
   no enzyme is linked to this step in the database
16. sitosterol + a reduced [NADPH-hemoprotein reductase] + dioxygen => stigmasterol + an oxidized [NADPH-hemoprotein reductase] + 2 H2O (EC 1.14.19.41; RXN-4243)
   enzyme: C-22 sterol desaturase, encoded by CYP710A2 (AT2G34490); evidence: PMID 16531502. Note: The gene encoding the Arabidopsis thaliana protein CYP710A2 was recombinantly expressed in insect cells. Microsomal fractions were used to characterize the substrate specificity and the C-22 desaturation activity of the enzyme [PMID 16531502]. The enzyme was shown to catalyze the C-22 desaturation of sitosterol and 24-epi-campesterol, but not that of campesterol. The activity of the enzyme was too low to allow for the reproducible determination of its kinetic parameters [PMID 16531502].
   enzyme: C-22 sterol desaturase, encoded by CYP710A1 (AT2G34500); evidence: PMID 16531502. Note: The gene encoding the Arabidopsis thaliana protein CYP710A2 was recombinantly expressed in insect cells. Microsomal fractions were used to characterize the substrate specificity and the C-22 desaturation activity of the enzyme [PMID 16531502]. The enzyme was shown to catalyze the C-22 desaturation of sitosterol, but not that of 24-epi-campesterol or campesterol, showing a higher substrate specificity stringency that its homologue encoded by CYP710A2 [PMID 16531502].
17. 24-methylidenelophenol + dioxygen + a ferrocytochrome b5 + H+ => 4α-carboxy-ergosta-7,24(24^1)-dien-3β-ol + a ferricytochrome b5 + H2O (EC 1.14.18.11; RXN-19724)
   enzyme: plant 4alpha-monomethylsterol monooxygenase, encoded by AT4G22755
   enzyme: 4α-methyl-δ7-sterol-4α-methyl oxidase, encoded by AT2G29390; evidence: PMID 14653780. Note: Several lines of evidence suggest that this enzyme is involved in the second of two demethylation steps that occur during plant sterol biosynthesis [PMID 14653780]. It should be capable of performing the reaction: 4α-methyl-δ7-sterol + 3 NADPH + 3H+ + 3 O2 -> a 4α-carboxy, δ-7-sterol + 3 NADP+ + 3 H2O. Enzymes of this class carry out three successive monooxygenation steps on the methyl group causing it to undergo the following series of changes: CH3->CH2OH->CHO->COOH. The final product of these reactions can then be acted on by a 3β-hydroxysteroid-dehydrogenase/C4-decarboxylase and a 3-keto-reductase to produce the final demethylated product [PMID 14653780]. To date, no direct assays of this enzyme's activities have been performed.
   enzyme: 4-α-methyl-δ7-sterol-4α-methyl oxidase, encoded by AT1G07420; evidence: PMID 11707264, 14653780. Note: Several lines of evidence suggest that this enzyme is involved in the second of two demethylation steps that occur during plant sterol biosynthesis [PMID 14653780]. It should be capable of performing the reaction: 4α-methyl-δ7-sterol + 3 NADPH + 3H+ + 3 O2 -> a 4α-carboxy, δ-7-sterol + 3 NADP+ + 3 H2O. Enzymes of this class carry out three successive monooxygenation steps on the methyl group causing it to undergo the following series of changes: CH3->CH2OH->CHO->COOH. The final product of these reactions can then be acted on by a 3β-hydroxysteroid-dehydrogenase/C4-decarboxylase and a 3-keto-reductase to produce the final demethylated product [PMID 14653780]. To date, no direct assays of this enzyme's activities have been performed.
   follows step 8
18. 4α-carboxy-ergosta-7,24(24^1)-dien-3β-ol + NAD+ => episterone + NADH + CO2 (EC 1.1.1.418; RXN-11933)
   enzyme: 3β-hydroxysteroid dehydrogenase/C4-decarboxylase, encoded by AT3BETAHSD/D2 (AT2G26260); evidence: PMID 16835224. Note: The bifunctional Arabidopsis protein encoded by gene 3β-HSD/D2 was shown to complement the yeast strain erg26 deficient in Erg26p which requires ergosterol or cholesterol supplementation for viability [PMID 16835224]. Note: the last seven terminal amino acids of the cloned sequence were replaced with the KKID sequence for efficient targeting of the recombinant protein to the Saccharomyces ER. The activity of the enzyme was also assessed by partial purification of the recombinant protein in the form of microsomal preparations. NAD+ was used a cofactor. A variety of substrates were assayed. It was determined that the enzyme could catalyze both the dehydrogenation and decarboxylation of a number of 3β-hydroxy-4-carboxysterols leading to the formation of their corresponding 3-oxo-C4-decarboxylated products. In addition, it was assessed that the 3-α-configuration was dehydrogenated although with a 50-fold lower activity than its 3β epimer [PMID 16835224].
   enzyme: 4α-carboxy-ergosta-7,24(24^1)-dien-3β-ol hydroxysteroid dehydrogenase / C4-decarboxylase, encoded by AT3BETAHSD/D1 (AT1G47290); evidence: PMID 16835224. Note: The bifunctional Arabidopsis protein encoded by gene 3β-HSD/D1 was shown to complement the yeast strain erg26 deficient in Erg26p which requires ergosterol or cholesterol supplementation for viability [PMID 16835224]. Note: the last seven terminal amino acids of the cloned sequence were replaced with the KKID sequence for efficient targeting of the recombinant protein to the Saccharomyces ER. The activity of the enzyme was also assessed by partial purification of the recombinant protein in the form of microsomal preparations. NAD+ was used a cofactor. A variety of substrates were assayed. It was determined that the enzyme could catalyze both the dehydrogenation and decarboxylation of a number of 3β-hydroxy-4-carboxysterols leading to the formation of their corresponding 3-oxo-C4-decarboxylated products. In addition, it was assessed that the 3-α-configuration was dehydrogenated although with a 50-fold lower activity than its 3β epimer [PMID 16835224].
19. episterone + NADPH + H+ => episterol + NADP+ (EC 1.1.1; RXN-11934)
   no enzyme is linked to this step in the database
20. episterol + dioxygen + 2 ferrocytochrome b5 + 2 H+ => ergosta-5,7,24(28)-trien-3β-ol + 2 H2O + 2 ferricytochrome b5 (EC 1.14.19.20; RXN3O-218)
   enzyme: Δ7-sterol-C5-desaturase, encoded by DWF7 (AT3G02580)
21. ergosta-5,7,24(28)-trien-3β-ol + NADPH + H+ => chalinasterol + NADP+ (EC 1.3.1.21; RXN-707)
   enzyme: 5-dehydroepisterol Δ7 reductase, encoded by DWF5 (AT1G50430); evidence: PMID 10758495, 8631902. Note: Mutant Arabidopsis plants with lesions in the DWF5 gene were shown to be deficient in the Δ7 reduction step converting 5-dehydroepisterol to 24-methylenecholesterol [PMID 10758495]. When expressed into yeast, the DWF5 gene was shown to encode a sterol Δ7 reductase which, whilst being highly specific for the Δ7-bond reduction in a Δ5,7 structure, can tolerate a large variety of sterol side chains [PMID 8631902]. It was emphasized that this enzymes lacks any Δ8-, Δ14-, Δ24(25)-, or Δ24(28)-reductase activities. It was also noted that the yeast strains encoding DWF5 were highly resistant to the antifungal polyene drug nystatin (up to 80 μg/ml compared to 2 μg/ml for the parental strain) [PMID 8631902].
22. chalinasterol + NADPH + H+ => 24-epi-campesterol + NADP+ (EC 1.3.1.71; RXN-22207)
   no enzyme is linked to this step in the database
23. 24-epi-campesterol + a reduced [NADPH-hemoprotein reductase] + dioxygen => brassicasterol + an oxidized [NADPH-hemoprotein reductase] + H2O (EC 1.14.19.41; RXN-8352)
   enzyme: C-22 sterol desaturase, encoded by CYP710A2 (AT2G34490); evidence: PMID 16531502. Note: The gene encoding the Arabidopsis thaliana protein CYP710A2 was recombinantly expressed in insect cells. Microsomal fractions were used to characterize the substrate specificity and the C-22 desaturation activity of the enzyme [PMID 16531502]. The enzyme was shown to catalyze the C-22 desaturation of sitosterol and 24-epi-campesterol, but not that of campesterol. The activity of the enzyme was too low to allow for the reproducible determination of its kinetic parameters [PMID 16531502].
24. chalinasterol + NADPH + H+ => campesterol + NADP+ (EC 1.3.1; RXN-20131)
   no enzyme is linked to this step in the database
   follows step 21
25. campesterol + NADP+ => H+ + crinosterol + NADPH (EC 1.3.1; RXN-4242)
   no enzyme is linked to this step in the database

Genes (39): SMT1, SMO1-2, AT4G22755, SMO2-2, SMO1-1, SMO2-1, 3BETAHSD/D2, 3BETAHSD/D1, CPI1, CYP51G1, FK, HYD1, AT4G24805, SMT3, DWF5, CYP710A2, CYP710A1, STE1, CAS1, LUP1, AT1G69580, MYR2, MYR1, AT5G45580, AT3G02590, DWF1, SMT2, CYP710A4, CYP710A3, SQP1, XF1, SQE2, SQE3, SQE6, AT5G24155, SQP2, SQS2, SQS1, AT2G33630
